MNXR114743: butane,NADH:oxygen oxidoreductase

Reaction: NADH + H(+) + butane + O2 = butan-1-ol + NAD(+) + H2O
Mass and charge balanced.
Compounds:
- NADH (MNXM10; chebi:57945), C21H27N7O14P2, charge -2, SMILES NC(=O)C1=CN([C@@H]2O[C@H](COP(=O)([O-])OP(=O)([O-])OC[C@H]3O[C@@H](N4C=NC5=C4N=CN=C5N)[C@H](O)[C@@H]3O)[C@@H](O)[C@H]2O)C=CC1
- H(+) (MNXM1; mnx:PROTON), H, charge 1, SMILES [H+]
- butane (MNXM44968; chebi:37808), C4H10, charge 0, SMILES CCCC
- O2 (MNXM735438; chebi:15379), O2, charge 0, SMILES O=O
- butan-1-ol (MNXM3230; chebi:28885), C4H10O, charge 0, SMILES CCCCO
- NAD(+) (MNXM8; chebi:57540), C21H26N7O14P2, charge -1, SMILES NC(=O)C1=CC=C[N+]([C@@H]2O[C@H](COP(=O)([O-])OP(=O)([O-])OC[C@H]3O[C@@H](N4C=NC5=C4N=CN=C5N)[C@H](O)[C@@H]3O)[C@@H](O)[C@H]2O)=C1
- H2O (WATER; mnx:WATER), H2O, charge 0, SMILES [H]O[H]
EC numbers: 1.14.13.230 (butane monooxygenase (soluble))

The same reaction in each source database:
- KEGG R11448 (butane,NADH:oxygen oxidoreductase): Butane + NADH + H+ + Oxygen <=> 1-Butanol + NAD+ + H2O
- MetaCyc RXN-17638: butane + NADH + dioxygen + H+ => butan-1-ol + NAD+ + H2O
- Rhea 50000: butane + NADH + O2 + H(+) = butan-1-ol + NAD(+) + H2O
- ModelSEED rxn41418: NADH + O2 + H+ + butane = H2O + NAD + n-Butanol
